citrulline biosynthesis
Organism: Saccharomyces cerevisiae S288C
Type: Gene Ontology causal activity model
Gene products: ARG3, CPX-579

Activities:
1. carbamoyl-phosphate synthase (glutamine-hydrolyzing) activity, enabled by CPX-579 [automatically integrated combinatorial: GO_REF:0000123]
   water + hydrogencarbonate + ATP(4-) + L-glutamine zwitterion => hydron + L-glutamate(1-) + hydrogenphosphate + ADP(3-) + carbamoyl phosphate(2-) [GO_REF:0000123]
   occurs in: cytosol [GO_REF:0000123]
   part of: L-citrulline biosynthetic process [GO_REF:0000123]
   provides input for step 2 (ARG3 ornithine carbamoyltransferase activity) [automatically integrated combinatorial: GO_REF:0000123]
2. ornithine carbamoyltransferase activity, enabled by ARG3 [automatically integrated combinatorial: GO_REF:0000123]
   L-ornithinium(1+) + carbamoyl phosphate(2-) => hydron + hydrogenphosphate + L-citrulline zwitterion [GO_REF:0000123]
   occurs in: cytosol [GO_REF:0000123]
   part of: L-citrulline biosynthetic process [GO_REF:0000123]